Caption: Skin stimulation can excite 1–5 sensory RB neurons. These project (200 μm) into the spinal cord where their longitudinal axons synapse with up to 60 dlc interneurons (dlc INs) and 15 dl interneurons (dl INs). dlc interneurons are more closely spaced (mean, 23 μm) and project across the spinal cord (157 μm) where they can ascend or descend to synapse with the contralateral motoneuron (mn). dl interneurons are more widely spaced (mean, 43 μm) and project ventrally on the same side (78 μm) then ascend to synapse with the ipsilateral motoneuron. The position of the jth dlc interneuron and the kth dl interneuron were specified relative to the recorded motoneuron (either contralateral or ipsilateral). More details in text and and .
Paper: Asymmetries in sensory pathways from skin to motoneurons on each side of the body determine the direction of an avoidance response in hatchling Xenopus tadpoles. Fei-Yue Zhao, et al. J Physiol. 1998 Jan 15;506(Pt 2):471-487. PMC2230733, F6
Pathway figure: Asymmetries in sensory pathways from skin to motoneurons on each side of the body determine the direction of an avoidance response in hatchling Xenopus tadpoles
